Category: ATP-binding
Organism: Homo sapiens
Source: UniProt keyword, keyword

Members (1396):
AACS, AAK1, AARS1, AARS2, AASDH, AATK, ABCA1, ABCA10, ABCA12, ABCA13, ABCA2, ABCA3, ABCA4, ABCA5, ABCA6, ABCA7, ABCA8, ABCA9, ABCB1, ABCB10, ABCB11, ABCB4, ABCB5, ABCB6, ABCB7, ABCB8, ABCB9, ABCC1, ABCC10, ABCC11, ABCC12, ABCC2, ABCC3, ABCC4, ABCC5, ABCC6, ABCC8, ABCC9, ABCD1, ABCD2, ABCD3, ABCD4, ABCE1, ABCF1, ABCF2, ABCF3, ABCG1, ABCG2, ABCG4, ABCG5
ABL1, ABL2, ACACA, ACACB, ACLY, ACSBG1, ACSBG2, ACSF2, ACSF3, ACSL1, ACSL3, ACSL4, ACSL5, ACSL6, ACSM1, ACSM2A, ACSM2B, ACSM3, ACSM4, ACSM5, ACSM6, ACSS1, ACSS2, ACSS3, ACTA1, ACTA2, ACTB, ACTBL2, ACTC1, ACTG1, ACTG2, ACTR1A, ACTR1B, ACTR2, ACTR3, ACTR3B, ACTR3C, ACTR8, ACVR1, ACVR1B, ACVR1C, ACVR2A, ACVR2B, ACVRL1, ADCK1, ADCK2, ADCY1, ADCY10, ADCY2, ADCY3
ADCY4, ADCY5, ADCY6, ADCY7, ADCY8, ADCY9, ADK, AFG1L, AFG2A, AFG2B, AFG3L2, AGK, AK1, AK2, AK4, AK5, AK6, AK7, AK8, AK9, AKT1, AKT2, AKT3, ALDH18A1, ALK, AMHR2, ANKK1, APAF1, AQR, ARAF, ASCC3, ASNS, ASS1, ATAD1, ATAD2, ATAD2B, ATAD3A, ATAD3B, ATAD3C, ATAD5, ATM, ATP10A, ATP10B, ATP10D, ATP11A, ATP11B, ATP11C, ATP12A, ATP13A1, ATP13A2
ATP13A3, ATP13A4, ATP13A5, ATP1A1, ATP1A2, ATP1A3, ATP1A4, ATP2A1, ATP2A2, ATP2A3, ATP2B1, ATP2B2, ATP2B3, ATP2B4, ATP2C1, ATP2C2, ATP4A, ATP5F1A, ATP5F1B, ATP6V1A, ATP6V1B1, ATP6V1B2, ATP7A, ATP7B, ATP8A1, ATP8A2, ATP8B1, ATP8B2, ATP8B3, ATP8B4, ATP9A, ATP9B, ATR, ATRX, AURKA, AURKB, AURKC, AXL, BAZ1B, BBS10, BCKDK, BCR, BCS1L, BLK, BLM, BMP2K, BMPR1A, BMPR1B, BMPR2, BMS1
BMX, BRAF, BRIP1, BRSK1, BRSK2, BTAF1, BTK, BUB1, BUB1B, CACNA1B, CAD, CAMK1, CAMK1D, CAMK1G, CAMK2A, CAMK2B, CAMK2D, CAMK2G, CAMK4, CAMKK1, CAMKK2, CAPRIN1, CARNS1, CARS1, CARS2, CASK, CCT2, CCT3, CCT4, CCT5, CCT6A, CCT6B, CCT7, CCT8, CCT8L1P, CCT8L2, CDC123, CDC34, CDC42BPA, CDC42BPB, CDC42BPG, CDC6, CDC7, CDK1, CDK10, CDK11A, CDK11B, CDK12, CDK13, CDK14
CDK15, CDK16, CDK17, CDK18, CDK19, CDK2, CDK20, CDK3, CDK4, CDK5, CDK6, CDK7, CDK8, CDK9, CDKL1, CDKL2, CDKL3, CDKL4, CDKL5, CENPE, CERK, CFTR, CGAS, CHD1, CHD1L, CHD2, CHD3, CHD4, CHD5, CHD6, CHD7, CHD8, CHD9, CHEK1, CHEK2, CHKA, CHKB, CHTF18, CHUK, CIITA, CILK1, CIT, CKB, CKM, CKMT1A, CKMT2, CLCN3, CLCN4, CLCN5, CLCN6
CLCN7, CLK1, CLK2, CLK3, CLK4, CLP1, CLPB, CLPX, CMPK1, CMPK2, COASY, COQ8A, COQ8B, CPS1, CSF1R, CSK, CSNK1A1, CSNK1A1L, CSNK1D, CSNK1E, CSNK1G1, CSNK1G2, CSNK1G3, CSNK2A1, CSNK2A2, CSNK2A3, CTPS1, CTPS2, CUL9, DAPK1, DAPK2, DAPK3, DARS1, DARS2, DCAF1, DCAKD, DCK, DCLK1, DCLK2, DCLK3, DDR1, DDR2, DDX1, DDX10, DDX11, DDX11L8, DDX12P, DDX17, DDX18, DDX19A
DDX19B, DDX20, DDX21, DDX23, DDX24, DDX25, DDX27, DDX28, DDX31, DDX39A, DDX39B, DDX3X, DDX3Y, DDX4, DDX41, DDX42, DDX43, DDX46, DDX47, DDX49, DDX5, DDX50, DDX51, DDX52, DDX53, DDX54, DDX55, DDX56, DDX59, DDX6, DDX60, DDX60L, DGKA, DGKB, DGKD, DGKE, DGKG, DGKH, DGKI, DGKK, DGKQ, DGKZ, DGUOK, DHX15, DHX16, DHX29, DHX30, DHX32, DHX33, DHX34
DHX35, DHX36, DHX37, DHX38, DHX40, DHX57, DHX58, DHX8, DHX9, DICER1, DMC1, DMPK, DNA2, DNAH1, DNAH10, DNAH11, DNAH12, DNAH14, DNAH17, DNAH2, DNAH3, DNAH5, DNAH6, DNAH7, DNAH8, DNAH9, DPH6, DQX1, DSTYK, DTYMK, DYNC1H1, DYNC1LI1, DYNC1LI2, DYNC2H1, DYRK1A, DYRK1B, DYRK2, DYRK3, DYRK4, EARS2, EEF2K, EGFR, EHD1, EHD2, EHD3, EHD4, EIF2AK1, EIF2AK2, EIF2AK3, EIF2AK4
EIF4A1, EIF4A2, EIF4A3, ENTPD1, ENTPD2, ENTPD3, ENTPD8, EP400, EPHA1, EPHA10, EPHA2, EPHA3, EPHA4, EPHA5, EPHA6, EPHA7, EPHA8, EPHB1, EPHB2, EPHB3, EPHB4, EPHB6, EPRS1, ERBB2, ERBB3, ERBB4, ERCC2, ERCC3, ERCC6, ERCC6L, ERCC6L2, ERN1, ERN2, ETNK1, ETNK2, FAM20B, FAM20C, FANCM, FARS2, FARSA, FARSB, FASTK, FBH1, FCSK, FER, FES, FGFR1, FGFR2, FGFR3, FGFR4
FGR, FICD, FIGN, FIGNL1, FIGNL2, FLAD1, FLT1, FLT3, FLT4, FN3K, FN3KRP, FPGS, FRK, FYN, G3BP1, GAK, GALK1, GALK2, GARS1, GART, GATB, GATC, GCK, GCLC, GET3, GK, GK2, GK3, GK5, GLUD1, GLUL, GLYCTK, GMPS, GNE, GPHN, GRK1, GRK2, GRK3, GRK4, GRK5, GRK6, GRK7, GSK3A, GSK3B, GSS, GUK1, H1-7, HARS1, HARS2, HASPIN
HCK, HELB, HELLS, HELQ, HELZ, HELZ2, HFM1, HIPK1, HIPK2, HIPK3, HIPK4, HK1, HK2, HK3, HKDC1, HLCS, HLTF, HNRNPU, HSP90AA1, HSP90AA2P, HSP90AA4P, HSP90AA5P, HSP90AB1, HSP90AB2P, HSP90AB3P, HSP90AB4P, HSP90B1, HSPA12A, HSPA12B, HSPA13, HSPA14, HSPA1A, HSPA1B, HSPA1L, HSPA2, HSPA4, HSPA4L, HSPA5, HSPA6, HSPA7, HSPA8, HSPA9, HSPD1, HSPH1, HUNK, HYOU1, IARS1, IARS2, IDE, IDH3G
IDNK, IFIH1, IGF1R, IGHMBP2, IKBKB, IKBKE, ILK, INO80, INSR, INSRR, IP6K1, IP6K2, IP6K3, IPMK, IPPK, IQCA1, IQCA1L, IRAK1, IRAK2, IRAK3, IRAK4, ITK, ITPK1, ITPKA, ITPKB, ITPKC, ITPR1, ITPR2, JAK1, JAK2, JAK3, KALRN, KARS1, KATNA1, KATNAL1, KATNAL2, KCNJ1, KCNJ10, KCNJ11, KDR, KHK, KIAA0232, KIF11, KIF12, KIF13A, KIF13B, KIF14, KIF15, KIF16B, KIF17
KIF18A, KIF18B, KIF19, KIF1A, KIF1B, KIF1C, KIF20A, KIF20B, KIF21A, KIF21B, KIF22, KIF23, KIF24, KIF25, KIF26A, KIF26B, KIF27, KIF28P, KIF2A, KIF2B, KIF2C, KIF3A, KIF3B, KIF3C, KIF4A, KIF4B, KIF5A, KIF5B, KIF5C, KIF6, KIF7, KIF9, KIFC1, KIFC2, KIFC3, KIT, KSR1, KSR2, KTI12, LARS1, LARS2, LATS1, LATS2, LCK, LIG1, LIG3, LIG4, LIMK1, LIMK2, LMTK2
LMTK3, LONP1, LONP2, LRGUK, LRRK1, LRRK2, LTK, LYN, MAB21L1, MAGI1, MAGI3, MAK, MAP2K1, MAP2K2, MAP2K3, MAP2K4, MAP2K5, MAP2K6, MAP2K7, MAP3K1, MAP3K10, MAP3K11, MAP3K12, MAP3K13, MAP3K14, MAP3K15, MAP3K19, MAP3K2, MAP3K20, MAP3K21, MAP3K3, MAP3K4, MAP3K5, MAP3K6, MAP3K7, MAP3K8, MAP3K9, MAP4K1, MAP4K2, MAP4K3, MAP4K4, MAP4K5, MAPK1, MAPK10, MAPK11, MAPK12, MAPK13, MAPK14, MAPK15, MAPK3
MAPK4, MAPK6, MAPK7, MAPK8, MAPK9, MAPKAPK2, MAPKAPK3, MAPKAPK5, MARK1, MARK2, MARK3, MARK4, MARS1, MARS2, MAST1, MAST2, MAST3, MAST4, MASTL, MAT1A, MAT2A, MATK, MCCC1, MCCC2, MCM2, MCM3, MCM4, MCM5, MCM6, MCM7, MCM8, MCM9, MDN1, MELK, MERTK, MET, MINK1, MKI67, MKKS, MKNK1, MKNK2, MLH1, MLKL, MMAB, MOCS3, MOK, MORC2, MOS, MOV10, MOV10L1
MSH2, MSH3, MSH4, MSH5, MSH6, MST1R, MTHFD1, MTHFD1L, MTHFS, MTOR, MTPAP, MTREX, MUSK, MVD, MVK, MYH1, MYH10, MYH11, MYH13, MYH14, MYH15, MYH2, MYH3, MYH4, MYH6, MYH7, MYH7B, MYH8, MYH9, MYLK, MYLK2, MYLK3, MYLK4, MYO10, MYO15A, MYO15B, MYO16, MYO18A, MYO18B, MYO19, MYO1A, MYO1B, MYO1C, MYO1D, MYO1E, MYO1F, MYO1G, MYO1H, MYO3A, MYO3B
MYO5A, MYO5B, MYO5C, MYO6, MYO7A, MYO7B, MYO9A, MYO9B, N4BP2, NADK, NADK2, NADSYN1, NAGK, NAIP, NARS1, NARS2, NAT10, NAV2, NAXD, NEK1, NEK10, NEK11, NEK2, NEK3, NEK4, NEK5, NEK6, NEK7, NEK8, NEK9, NIM1K, NLK, NLRC3, NLRC4, NLRC5, NLRP1, NLRP10, NLRP11, NLRP12, NLRP13, NLRP14, NLRP2, NLRP3, NLRP4, NLRP5, NLRP6, NLRP7, NLRP8, NLRP9, NLRX1
NME1, NME2, NME2P1, NME3, NME4, NME6, NMNAT1, NMNAT2, NMNAT3, NMRK1, NMRK2, NOD1, NOD2, NOL9, NOLC1, NRK, NSF, NT5C2, NTPCR, NTRK1, NTRK2, NTRK3, NUAK1, NUAK2, NUBP1, NUBP2, NUBPL, NVL, NWD1, OAS1, OAS2, OAS3, OBSCN, OLA1, OPLAH, ORC1, ORC4, ORC5, OXSR1, P2RX1, P2RX2, P2RX3, P2RX4, P2RX7, P2RY1, PAICS, PAK1, PAK2, PAK3, PAK4
PAK5, PAK6, PALM3, PALS1, PAN3, PANK1, PANK2, PANK3, PANK4, PAPOLA, PAPOLB, PAPOLG, PAPSS1, PAPSS2, PARS2, PASK, PBK, PC, PCCA, PCCB, PDGFRA, PDGFRB, PDIK1L, PDK1, PDK2, PDK3, PDK4, PDPK1, PDPK2P, PDXK, PEBP1, PEX1, PEX6, PFAS, PFKFB1, PFKFB2, PFKFB3, PFKFB4, PFKL, PFKM, PFKP, PGK1, PGK2, PGS1, PHKG1, PHKG2, PI4K2A, PI4K2B, PI4KA, PI4KB
PIF1, PIK3C2A, PIK3C2B, PIK3C2G, PIK3C3, PIK3CA, PIK3CB, PIK3CD, PIK3CG, PIK3R4, PIKFYVE, PIM1, PIM2, PIM3, PINK1, PIP4K2A, PIP4K2B, PIP4K2C, PIP5K1A, PIP5K1B, PIP5K1C, PIP5KL1, PKDCC, PKLR, PKM, PKMYT1, PKN1, PKN2, PKN3, PLK1, PLK2, PLK3, PLK4, PMS2, PMVK, PNCK, PNKP, POLQ, POMK, POTEKP, PPCS, PPIP5K1, PPIP5K2, PRKAA1, PRKAA2, PRKACA, PRKACB, PRKACG, PRKAG1, PRKAG2
PRKAG3, PRKCA, PRKCB, PRKCD, PRKCE, PRKCG, PRKCH, PRKCI, PRKCQ, PRKCZ, PRKD1, PRKD2, PRKD3, PRKDC, PRKG1, PRKG2, PRKX, PRKY, PRP4K, PRPS1, PRPS1L1, PRPS2, PSKH1, PSKH2, PSMC1, PSMC2, PSMC3, PSMC4, PSMC5, PSMC6, PSTK, PTK2, PTK2B, PTK6, PTPA, QARS1, QRSL1, RAD17, RAD50, RAD51, RAD51B, RAD51C, RAD51D, RAD54B, RAD54L, RAD54L2, RAF1, RALBP1, RARS1, RARS2
RBKS, RECQL, RECQL4, RECQL5, RET, RFC1, RFC2, RFC4, RFC5, RFK, RHOBTB3, RICTOR, RIGI, RIMKLA, RIMKLB, RIOK1, RIOK2, RIOK3, RIPK1, RIPK2, RIPK3, RIPK4, RLIG1, RNASEL, RNF213, ROCK1, ROCK2, ROR1, ROR2, ROS1, RPS6KA1, RPS6KA2, RPS6KA3, RPS6KA4, RPS6KA5, RPS6KA6, RPS6KB1, RPS6KB2, RPS6KC1, RPS6KL1, RRM1, RSKR, RTCA, RTEL1, RUVBL1, RUVBL2, RYK, RYR1, SARS1, SARS2
SBK1, SBK2, SBK3, SELENOO, SEPHS1, SEPHS2, SETX, SGK1, SGK2, SGK3, SHPK, SHPRH, SIK1, SIK2, SIK3, SKIC2, SLC12A3, SLC22A4, SLC22A5, SLC27A2, SLC27A3, SLC27A5, SLFN11, SLFN13, SLFN14, SLFN5, SLFNL1, SLK, SMARCAD1, SMC1A, SMC1B, SMC2, SMC3, SMC4, SMC5, SMC6, SMG1, SNRK, SNRNP200, SPAST, SPEG, SPG7, SPHK1, SPHK2, SRC, SRCAP, SRMS, SRPK1, SRPK2, SRPK3
SRR, SRXN1, STARD9, STK10, STK11, STK16, STK17A, STK17B, STK24, STK25, STK26, STK3, STK31, STK32A, STK32B, STK32C, STK33, STK35, STK36, STK38, STK38L, STK39, STK4, STK40, STKLD1, STRADA, STRADB, STYK1, SUCLA2, SUPV3L1, SYK, SYN3, TAF1, TAOK1, TAOK2, TAOK3, TAP1, TAP2, TARS1, TARS2, TARS3, TBK1, TCP1, TDRD12, TDRD9, TEC, TEK, TENT2, TENT4A, TENT4B
TEP1, TESK1, TESK2, TEX14, TGFBR1, TGFBR2, THRAP3, TIE1, TIMM44, TK1, TK2, TKFC, TLK1, TLK2, TNIK, TNK1, TNK2, TNNI3K, TOP2A, TOP2B, TOR1A, TOR1B, TOR2A, TOR3A, TOR4A, TP53RK, TPK1, TRAP1, TRIO, TRIP13, TRIT1, TRMU, TRNT1, TRPM4, TRPM6, TRPM7, TRPV1, TRPV4, TSSK1B, TSSK2, TSSK3, TSSK4, TSSK6, TTBK1, TTBK2, TTF2, TTK, TTL, TTLL1, TTLL10
TTLL11, TTLL12, TTLL13, TTLL2, TTLL3, TTLL4, TTLL5, TTLL6, TTLL7, TTLL8, TTLL9, TTN, TUT1, TWNK, TXK, TYK2, TYRO3, UBA1, UBA2, UBA3, UBA5, UBA6, UBA7, UBE2A, UBE2B, UBE2C, UBE2D1, UBE2D2, UBE2D3, UBE2D4, UBE2E1, UBE2E2, UBE2E3, UBE2F, UBE2G1, UBE2G2, UBE2H, UBE2I, UBE2J1, UBE2J2, UBE2K, UBE2L3, UBE2L5, UBE2M, UBE2N, UBE2O, UBE2Q1, UBE2Q2, UBE2QL1, UBE2R2
UBE2S, UBE2T, UBE2U, UBE2W, UBE2Z, UCK1, UCK2, UCKL1, UHMK1, ULK1, ULK2, ULK3, ULK4, UPF1, VARS1, VARS2, VCP, VDAC1, VDAC2, VPS4A, VPS4B, VRK1, VRK2, VWA8, WARS1, WARS2, WEE1, WEE2, WNK1, WNK2, WNK3, WNK4, WRN, WRNIP1, XRCC3, XRCC5, XRCC6, XYLB, YARS1, YARS2, YES1, YME1L1, YTHDC2, ZAP70, ZGRF1, ZRANB3